Text mining of the figure suggests these Mus musculus genes: fa, Lox, Dio1

Caption: Metabolic fate of polyunsaturated fatty acids Free fatty acids are primarily metabolized through β-oxidation, Cyclooxygenase (COX), Lipoxygenase (LOX or LO), and CytochromeP450 (CYP450). A simplistic overview of the biological action of the resulting metabolites is shown in parenthesis.COX 1 and COX 2 metabolize PUFA to PGH2 which is the precursor to other inflammatory prostanoids and thromboxanes that regulate the immune system (PGD2), increase pain and inflammation (PGE2) and control platelet aggregation (PHI2 and TXA2). []5-LO metabolizes PUFA to 5-HpETE or 15-LO to 15-HpETE, both are precursors to inflammatory leukotrienes and cytotoxic leukotoxins. These metabolites are important in exacerbating asthma by acting as powerful bronchoconstrictors, and they can also sustain inflammatory reactions through chemotaxis of inflammatory mediators. LO metabolism of omega-3 fatty acids result in pro-resolving lipid mediators called Resolvins, Protectins and Maresins. []CYP450 metabolizes PUFA to anti-i nflammatory epoxy fatty acids (EpFAs), n-terminal hydroxylated n-HETE, ω−1 oxidation, or allylic hydroxylations. 20-HETE regulates blood pressure by acting as a potent vasoconstrictor in kidneys and preventing sodium reabsorption in nephrons [, ]. The biological significance of mid-chain hydoxylations is less understood; however, biological significance has been observed with 12-HETE in corneal inflammation and neovascularization [, ]. Formation of EpFA, particularly if induced, is primarily accomplished by CYP2C and CYP2J subfamily; however, other CYP enzymes can generate EETs []. The EpFA act as homeostatic regulators to other metabolites in this pathway by stabilizing mitochondria, reducing ROS, decreasing ER-stress [] and inflammation [], regulating the vascular endothelium [] and increasing bronchodilation []
Paper: Epoxy Fatty Acids Are Promising Targets for Treatment of Pain, Cardiovascular Disease and Other Indications Characterized by Mitochondrial Dysfunction, Endoplasmic Stress and Inflammation. Cindy McReynolds, et al. Adv Exp Med Biol. ;1274:71-99. PMC7737916, F1
Pathway figure: Metabolic fate of polyunsaturated fatty acids Free fatty acids are primarily metabolized through Beta-oxidation, Cyclooxygenase (COX), Lipoxygenase (LOX or LO), and CytochromeP450 (CYP450)
